2-Aminoadenosine
KEGG compound C00939

## Properties
  Formula: C10H14N6O4
  Exact mass: 282.1077
  Mol weight: 282.256

## Cross-references
  CAS: 2096-10-8
  PubChem: 4191
  ChEBI: 1014
  NIKKAJI: J616.886H
